DUMP biosynthesis in Hydrogenobaculum sp. (strain Y04AAS1)

Class: Pyrimidine metabolism

Sub-pathway: dUMP from dCTP
Step 1 of 1: dCTP deaminase, dUMP-forming, gene dcd (HY04AAS1_0561), UniProt B4U7Y7, EC 3.5.4.30
  dCTP + 2 H2O = dUMP + NH4(+) + diphosphate [RHEA:19205]
  Evidence for the pathway: by sequence model

Sub-pathway: dUMP from dCTP (dUTP route)
Step 2 of 2: Deoxyuridine 5'-triphosphate nucleotidohydrolase, gene dut (HY04AAS1_0144), UniProt B4U6R8, EC 3.6.1.23
  dUTP + H2O = dUMP + diphosphate + H(+) [RHEA:10248]
  Cofactors: Mg(2+)
  Evidence for the pathway: by sequence model
